Organism: Lactococcus lactis subsp. lactis (strain IL1403) (Streptococcus lactis)

Member: D-alanine--D-alanine ligase, gene ddl (LL0341), UniProt Q9CIL5, EC 6.3.2.4
  2 D-alanine + ATP = D-alanyl-D-alanine + ADP + phosphate + H(+) [RHEA:11224]
  Cofactors: Mg(2+), Mn(2+)
  Location: Cytoplasm
  Evidence for the pathway: by sequence model
Member: Probable peptidoglycan glycosyltransferase FtsW, gene ftsW (LL0668), UniProt P58119, EC 2.4.99.28
  [GlcNAc-(1->4)-Mur2Ac(oyl-L-Ala-gamma-D-Glu-L-Lys-D-Ala-D-Ala)](n)-di-trans,octa-cis-undecaprenyl diphosphate + beta-D-GlcNAc-(1->4)-Mur2Ac(oyl-L-Ala-gamma-D-Glu-L-Lys-D-Ala-D-Ala)-di-trans,octa-cis-undecaprenyl diphosphate = [GlcNAc-(1->4)-Mur2Ac(oyl-L-Ala-gamma-D-Glu-L-Lys-D-Ala-D-Ala)](n+1)-di-trans,octa-cis-undecaprenyl diphosphate + di-trans,octa-cis-undecaprenyl diphosphate + H(+) [RHEA:23708]
  Location: Cell membrane; Multi-pass membrane protein
  Evidence for the pathway: by similarity
Member: Phospho-N-acetylmuramoyl-pentapeptide-transferase, gene mraY (LL0868), UniProt Q9CH70, EC 2.7.8.13
  UDP-N-acetyl-alpha-D-muramoyl-L-alanyl-gamma-D-glutamyl-L-lysyl-D-alanyl-D-alanine + di-trans,octa-cis-undecaprenyl phosphate = Mur2Ac(oyl-L-Ala-gamma-D-Glu-L-Lys-D-Ala-D-Ala)-di-trans,octa-cis-undecaprenyl diphosphate + UMP [RHEA:21920]
  Cofactors: Mg(2+)
  Location: Cell membrane; Multi-pass membrane protein
  Evidence for the pathway: by sequence model
Member: UDP-N-acetylglucosamine 1-carboxyvinyltransferase 1, gene murA1 (LL0549), UniProt Q9CI17, EC 2.5.1.7
  phosphoenolpyruvate + UDP-N-acetyl-alpha-D-glucosamine = UDP-N-acetyl-3-O-(1-carboxyvinyl)-alpha-D-glucosamine + phosphate [RHEA:18681]
  Location: Cytoplasm
  Function: Cell wall formation. Adds enolpyruvyl to UDP-N-acetylglucosamine.
  Evidence for the pathway: by sequence model
Member: UDP-N-acetylglucosamine 1-carboxyvinyltransferase 2, gene murA2 (LL0312), UniProt Q9CIP4, EC 2.5.1.7
  phosphoenolpyruvate + UDP-N-acetyl-alpha-D-glucosamine = UDP-N-acetyl-3-O-(1-carboxyvinyl)-alpha-D-glucosamine + phosphate [RHEA:18681]
  Location: Cytoplasm
  Evidence for the pathway: by sequence model
Member: UDP-N-acetylenolpyruvoylglucosamine reductase, gene murB (LL1162), UniProt Q9CGD5, EC 1.3.1.98
  UDP-N-acetyl-alpha-D-muramate + NADP(+) = UDP-N-acetyl-3-O-(1-carboxyvinyl)-alpha-D-glucosamine + NADPH + H(+) [RHEA:12248]
  Cofactors: FAD
  Location: Cytoplasm
Member: UDP-N-acetylmuramate--L-alanine ligase, gene murC (LL2040), UniProt Q9CE10, EC 6.3.2.8
  UDP-N-acetyl-alpha-D-muramate + L-alanine + ATP = UDP-N-acetyl-alpha-D-muramoyl-L-alanine + ADP + phosphate + H(+) [RHEA:23372]
  Location: Cytoplasm
  Function: Cell wall formation.
  Evidence for the pathway: by sequence model
Member: UDP-N-acetylmuramoylalanine--D-glutamate ligase, gene murD (LL1590), UniProt Q9CF91, EC 6.3.2.9
  UDP-N-acetyl-alpha-D-muramoyl-L-alanine + D-glutamate + ATP = UDP-N-acetyl-alpha-D-muramoyl-L-alanyl-D-glutamate + ADP + phosphate + H(+) [RHEA:16429]
  Location: Cytoplasm
  Evidence for the pathway: by sequence model
Member: UDP-N-acetylmuramyl-tripeptide synthetase, gene murE (LL1806), UniProt Q9CEN1, EC 6.3.2.-
  Location: Cytoplasm
  Function: Catalyzes the addition of an amino acid to the nucleotide precursor UDP-N-acetylmuramoyl-L-alanyl-D-glutamate (UMAG) in the biosynthesis of bacterial cell-wall peptidoglycan.
  Evidence for the pathway: by sequence model
Member: UDP-N-acetylglucosamine--N-acetylmuramyl-(pentapeptide) pyrophosphoryl-undecaprenol N-acetylglucosamine transferase, gene murG (LL1589), UniProt Q9CF92, EC 2.4.1.227
  Mur2Ac(oyl-L-Ala-gamma-D-Glu-L-Lys-D-Ala-D-Ala)-di-trans,octa-cis-undecaprenyl diphosphate + UDP-N-acetyl-alpha-D-glucosamine = beta-D-GlcNAc-(1->4)-Mur2Ac(oyl-L-Ala-gamma-D-Glu-L-Lys-D-Ala-D-Ala)-di-trans,octa-cis-undecaprenyl diphosphate + UDP + H(+) [RHEA:23192]
  Location: Cell membrane; Peripheral membrane protein; Cytoplasmic side
  Function: Cell wall formation. Catalyzes the transfer of a GlcNAc subunit on undecaprenyl-pyrophosphoryl-MurNAc-pentapeptide (lipid intermediate I) to form undecaprenyl-pyrophosphoryl-MurNAc-(pentapeptide)GlcNAc (lipid intermediate II).
  Evidence for the pathway: by sequence model
Member: Glutamate racemase, gene murI (LL1282), UniProt Q9CG28, EC 5.1.1.3
  L-glutamate = D-glutamate [RHEA:12813]
  Function: Provides the (R)-glutamate required for cell wall biosynthesis.
  Evidence for the pathway: by sequence model

Pathway: peptidoglycan biosynthesis (cell wall biogenesis) in Lactococcus lactis subsp. lactis (strain IL1403) (Streptococcus lactis).
